MNXR203910: reaction in the MetaNetX namespace

Reaction: 2-Hydroxy Carbamazepine Glucuronide (MNXM1560263) [side 1] + H(+) (MNXM1) [side 1] + ADP (MNXM40333) [side 1] + phosphate (MNXM9) [side 1] = 2-Hydroxy Carbamazepine Glucuronide (MNXM1560263) [side 2] + ATP (MNXM3) [side 1] + H2O (WATER) [side 1]
Mass and charge balanced. Transport between compartments.

The same reaction in each source database:
- VMH 2OH_CBZ_GLCabc: Water [cytosol] + ATP [cytosol] + 2-Hydroxy Carbamazepine Glucuronide [extracellular] => h [cytosol] + ADP [cytosol] + hydrogenphosphate [cytosol] + 2-Hydroxy Carbamazepine Glucuronide [cytosol]
